Drug metabolism - cytochrome P450

ModelSEED model template for Gram-positive bacteria, version 7. Each reaction is followed by the functional roles that bring it into a model.

UDPglucuronate + Codeine <=> UDP + Codeine-6-glucuronide (rxn11789; conditional)
UDPglucuronate + Morphine <=> UDP + Morphine-3-glucuronide (rxn11790; conditional)
UDPglucuronate + Morphine <=> UDP + Morphine-6-glucuronide (rxn11791; conditional)
NADPH + O2 + Tamoxifen => H2O + NADP + Tamoxifen N-oxide (rxn11794; conditional)
NADPH + O2 + H+ + Tamoxifen => H2O + NADP + Hydroxytamoxifen (rxn11795; conditional)
NADPH + O2 + H+ + N-Desmethyltamoxifen => H2O + NADP + Endoxifen (rxn11798; conditional)
NADPH + O2 + H+ + Tamoxifen => H2O + NADP + alpha-Hydroxytamoxifen (rxn11799; conditional)
NADPH + O2 + H+ + N-Desmethyltamoxifen => H2O + NADP + alpha-Hydroxy-N-desmethyltamoxifen (rxn11802; conditional)
NADPH + O2 + H+ + Cyclophosphamide anhydrous => H2O + NADP + 4-Hydroxycyclophosphamide (rxn11803; conditional)
4-Hydroxycyclophosphamide <=> Aldophosphamide (rxn11806; gapfilling)
Aldophosphamide <=> H+ + Propenal + Phosphamide mustard (rxn11807; gapfilling)
NADPH + O2 + H+ + Ifosfamide => H2O + NADP + 4-Hydroxyifosfamide (rxn11813; conditional)
4-Hydroxyifosfamide <=> Aldoifosfamide (rxn11816; gapfilling)
Aldoifosfamide <=> H+ + Propenal + Isophosphamide mustard (rxn11817; gapfilling)
NADPH + O2 + H+ + Lidocaine => H2O + NADP + 3-Hydroxylidocaine (rxn11822; conditional)
H2O + Lidocaine <=> H+ + 2,6-DMA + N,N-Diethylglycine (rxn11828; conditional)
H2O + Monoethylglycinexylidide <=> H+ + 2,6-DMA + N-Ethylglycine (rxn12033; conditional)
NADPH + O2 + H+ + Felbamate => H2O + NADP + p-Hydroxyfelbamate (rxn11831; conditional)
NADPH + O2 + H+ + Felbamate => H2O + NADP + 2-Hydroxyfelbamate (rxn11832; conditional)
3-Carbamoyl-2-phenylpropionaldehyde <=> 4-Hydroxy-5-phenyltetrahydro-1,3-oxazin-2-one (rxn11837; gapfilling)
H2O + NAD + 3-Carbamoyl-2-phenylpropionaldehyde <=> NADH + 2 H+ + 3-Carbamoyl-2-phenylpropionic acid (rxn11835; conditional)
H2O + 5-Phenyl-1,3-oxazinane-2,4-dione <=> H+ + 3-Carbamoyl-2-phenylpropionic acid (rxn12037; gapfilling)
NAD + 4-Hydroxy-5-phenyltetrahydro-1,3-oxazin-2-one <=> NADH + H+ + 5-Phenyl-1,3-oxazinane-2,4-dione (rxn11838; conditional)
NADPH + O2 + H+ + Carbamazepine => H2O + NADP + Carbamazepine epoxide (rxn11840; conditional)
NADPH + O2 + H+ + Carbamazepine => H2O + NADP + 3-Hydroxycarbamazepine (rxn11841; conditional)
H2O + Carbamazepine epoxide <=> Dihydroxycarbazepine (rxn11842; conditional)
NADPH + O2 + H+ + Valproic acid => H2O + NADP + 4-OH-VPA (rxn11852; conditional)
NADPH + O2 + H+ + Valproic acid => H2O + NADP + 5-OH-VPA (rxn11853; conditional)
NADPH + O2 + H+ + Valproic acid => H2O + NADP + 3-OH-VPA (rxn11854; conditional)
H2O + O2 + Didemethylcitalopram => NH3 + H2O2 + Citalopram aldehyde (rxn11875; conditional)
H2O + O2 + Citalopram aldehyde => H2O2 + H+ + Citalopram propionic acid (rxn11876; conditional)
H2O + H+ + Felbamate => CO2 + NH3 + 2-Phenyl-1,3-propanediol monocarbamate (rxn12035; gapfilling)
NAD + 2-Phenyl-1,3-propanediol monocarbamate <=> NADH + H+ + 3-Carbamoyl-2-phenylpropionaldehyde (rxn11834; conditional)
H2O + O2 + Citalopram => H2O2 + (CH3)2NH + Citalopram aldehyde (rxn12038; conditional)
H2O + O2 + Demethylcitalopram => H2O2 + Methanamine + Citalopram aldehyde (rxn12039; conditional)
GSH + Aldophosphamide <=> H2O + 4-Glutathionyl cyclophosphamide (rxn11808; conditional)
NADH + H+ + Aldophosphamide <=> NAD + Alcophosphamide (rxn11809; conditional)
H2O + NAD + Aldophosphamide <=> NADH + 2 H+ + Carboxyphosphamide (rxn11810; conditional)
H2O + NADP + Aldophosphamide <=> NADPH + 2 H+ + Carboxyphosphamide (rxn11811; conditional)